SMOC2
Organism: Homo sapiens
Protein name: SPARC-related modular calcium-binding protein 2

Receptors in cell-cell communication lists:
- FZD6 (Frizzled-6): listed by ConnectomeDB2025; PMID 30594556
- LRP6 (Low-density lipoprotein receptor-related protein 6): listed by ConnectomeDB2025; PMID 30594556